Relations of Homo sapiens O-phospho-L-serine in Recon X, through Pathway Commons
Pathway Commons derived these pairs by rule from the database's reactions. Any PMIDs belong to those reactions, and may not test the pair.

O-phospho-L-serine is produced from 3-phosphonatooxypyruvate(3-) [PMID 12633500]; L-glutamate(1-) [PMID 12633500].
O-phospho-L-serine is used to produce L-serine [PMID 9188776, 9573387].